a ganglioside GD1a + acetyl-CoA = a ganglioside Ac-O-7-GD1a + CoA
Rhea reaction RHEA:79771

Left side:
- a ganglioside GD1a [α-N-acetylneuraminosyl-(2→3)-β-D-galactosyl-(1→3)-N-acetyl-β-D-galactosaminyl-(1→4)-[α-N-acetylneuraminosyl-(2→3)]-β-D-galactosyl-(1→4)-β-D-glucosyl-(1↔1')-ceramide(2−)]: CHEBI:82637; formula C52H82N4O39R2, charge -2; SMILES *C(=O)N[C@@H](CO[C@@H]1O[C@H](CO)[C@@H](O[C@@H]2O[C@H](CO)[C@H](O[C@@H]3O[C@H](CO)[C@H](O)[C@H](O[C@@H]4O[C@H](CO)[C@H](O)[C@H](O[C@]5(C(=O)[O-])C[C@H](O)[C@@H](NC(C)=O)[C@H]([C@H](O)[C@H](O)CO)O5)[C@H]4O)[C@H]3NC(C)=O)[C@H](O[C@]3(C(=O)[O-])C[C@H](O)[C@@H](NC(C)=O)[C@H]([C@H](O)[C@H](O)CO)O3)[C@H]2O)[C@H](O)[C@H]1O)[C@@H](*)O
- acetyl-CoA [acetyl-CoA(4−)]: CHEBI:57288; formula C23H34N7O17P3S, charge -4; SMILES CC(=O)SCCNC(=O)CCNC(=O)[C@H](O)C(C)(C)COP(=O)([O-])OP(=O)([O-])OC[C@H]1O[C@@H](n2cnc3c(N)ncnc32)[C@H](O)[C@@H]1OP(=O)([O-])[O-]
Right side:
- a ganglioside Ac-O-7-GD1a [α-N-acetyl-7-O-acetylneuraminosyl-(2→3)-β-D-galactosyl-(1→3)-N-acetyl-β-D-galactosaminyl-(1→4)-[N-acetyl-α-neuraminosyl-(2→3)]-β-D-galactosyl-(1→4)-β-D-glucosyl-(1↔1')-ceramide(2−)]: CHEBI:230537; formula C54H84N4O40R2, charge -2; SMILES [1*][C@@H](O)[C@H](CO[C@@H]1O[C@H](CO)[C@@H](O[C@@H]2O[C@H](CO)[C@H](O[C@@H]3O[C@H](CO)[C@H](O)[C@H](O[C@@H]4O[C@H](CO)[C@H](O)[C@H](O[C@]5(C(=O)[O-])C[C@H](O)[C@@H](NC(C)=O)[C@H]([C@H](OC(C)=O)[C@H](O)CO)O5)[C@H]4O)[C@H]3NC(C)=O)[C@H](O[C@]3(C(=O)[O-])C[C@H](O)[C@@H](NC(C)=O)[C@H]([C@H](O)[C@H](O)CO)O3)[C@H]2O)[C@H](O)[C@H]1O)NC([2*])=O
- CoA [coenzyme A(4−)]: CHEBI:57287; formula C21H32N7O16P3S, charge -4; SMILES CC(C)(COP(=O)([O-])OP(=O)([O-])OC[C@H]1O[C@@H](n2cnc3c(N)ncnc32)[C@H](O)[C@@H]1OP(=O)([O-])[O-])[C@@H](O)C(=O)NCCC(=O)NCCS
Reaction SMILES (left to right): *C(=O)N[C@@H](CO[C@@H]1O[C@H](CO)[C@@H](O[C@@H]2O[C@H](CO)[C@H](O[C@@H]3O[C@H](CO)[C@H](O)[C@H](O[C@@H]4O[C@H](CO)[C@H](O)[C@H](O[C@]5(C(=O)[O-])C[C@H](O)[C@@H](NC(C)=O)[C@]([H])([C@H](O)[C@H](O)CO)O5)[C@H]4O)[C@H]3NC(C)=O)[C@H](O[C@]3(C(=O)[O-])C[C@H](O)[C@@H](NC(C)=O)[C@]([H])([C@H](O)[C@H](O)CO)O3)[C@H]2O)[C@H](O)[C@H]1O)[C@@H](*)O.CC(=O)SCCNC(=O)CCNC(=O)[C@H](O)C(C)(C)COP(=O)([O-])OP(=O)([O-])OC[C@H]1O[C@@H](N2C=NC3=C2N=CN=C3N)[C@H](O)[C@@H]1OP(=O)([O-])[O-]>>[1*][C@@H](O)[C@H](CO[C@@H]1O[C@H](CO)[C@@H](O[C@@H]2O[C@H](CO)[C@H](O[C@@H]3O[C@H](CO)[C@H](O)[C@H](O[C@@H]4O[C@H](CO)[C@H](O)[C@H](O[C@]5(C(=O)[O-])C[C@H](O)[C@@H](NC(C)=O)[C@]([H])([C@H](OC(C)=O)[C@H](O)CO)O5)[C@H]4O)[C@H]3NC(C)=O)[C@H](O[C@]3(C(=O)[O-])C[C@H](O)[C@@H](NC(C)=O)[C@]([H])([C@H](O)[C@H](O)CO)O3)[C@H]2O)[C@H](O)[C@H]1O)NC([2*])=O.CC(C)(COP(=O)([O-])OP(=O)([O-])OC[C@H]1O[C@@H](N2C=NC3=C2N=CN=C3N)[C@H](O)[C@@H]1OP(=O)([O-])[O-])[C@@H](O)C(=O)NCCC(=O)NCCS
Status: preliminary, chemically balanced.
Comment: Both compounds have been experimentally shown but not their conversion. Based on the sialo acetyltransferase catalytic activity of enzymes such as CASD-1 (Q96PB1) we infer this reaction takes place
General form of 1 reaction(s):
- a ganglioside GD1a (d18:1(4E)) + acetyl-CoA = a ganglioside Ac-O-7-GD1a (d18:1(4E)) + CoA (RHEA:79775)

Literature: PMID:23226505
